Lack of cholinergic innervation in gastric mucosa does not affect gastrin secretion or basal acid output in neurturin receptor GFRA2 deficient mice
Lack of cholinergic innervation in gastric mucosa does not affect gastrin secretion or basal acid output in neurturin receptor GFRα2 deficient mice. Jussi Kupari, et al. J Physiol. 2013 Apr 15;591(Pt 8):2175-2188. PMC3634527, F7

Upper panel, a model of basal gastric acid secretion in wild-type mice. Circulating gastrin (from antral G-cells, not shown) is thought to stimulate basal acid secretion largely by releasing histamine from ECL cells. Somatostatin from D-cells appears to exert tonic inhibition on acid secretion primarily by inhibiting histamine from ECL cells. Acetylcholine released from the intrinsic neurons in response to tonic vagus activity is thought to promote acid secretion via M3 receptors (M3R) on parietal cells but also by inhibiting tonic somatostatin release from D-cells. Lower panel, lack of cholinergic innervation in the gastric mucosa of GFRα2-KO mice does not impair basal acid secretion presumably partly because of compensatory upregulation of muscarinic receptor constitutive activity. The gastrin–histamine pathway may also be altered in the KO mice (as indicated by question marks; see Discussion for details). The role of neuropeptides (VIP, PACAP and GRP that are coexpressed in the mucosal cholinergic nerve fibres) in basal acid secretion is not clear. CCK2R, gastrin receptor; H2R, histamine H2 receptor, M3R, muscarinic M3 receptor; SSTR2, somatostatin receptor.

Text mining of the figure suggests these Homo sapiens genes: SSTR2, FGFR3, CCL21
